Outline of the interplay between m6A modification and radiation-induced injury effects on distinct normal organ tissues (created in Figdraw)
The interplay between RNA m6A modification and radiation biology of cancerous and non-cancerous tissues: a narrative review. Yajia Cheng, et al. Cancer Biol Med. 2024 Dec 15;21(12). PMC11745087, F2

Outline of the interplay between m6A modification and radiation-induced injury effects on distinct normal organ tissues (created in Figdraw). Investigated effects included those on the lungs, liver, and hematopoietic system. A. In radiation-induced lung injury (RILI), the METTL3/m6A-FOXO1 mRNA/YTHDF2/AKT-ERK signaling pathway contributes to epithelial-to-mesenchymal transition (EMT). BTB domain-containing protein 7B (Zbtb7b) recruits ALKBH5 to demethylate of IL-6 mRNA, thereby inhibiting its nucleocytoplasmic transport and production, and alleviating aseptic inflammation in RILI. B. In radiation-induced liver disease (RILD), the ALKBH5/m6A-HMGB1 mRNA/STING-IRF3 signaling pathway contributes to RILD via the innate immune response. In Kupffer cells, irradiation increases m6A modification levels, and the METTL3/m6A-TEAD1 mRNA/IGF2BP2/STING-NLRP3 signaling pathway contributes to the injury effects via pyroptosis. In hepatic stellate cells, irradiation upregulates ALKBH5, and the ALKBH5/m6A-TIRAP mRNA pathway facilitates radiation-induced liver fibrosis (RILF) progression by inducing monocyte recruitment and M2 polarization. C. The hematopoietic process is crucial for recovery and survival after radiation exposure, whereas hematopoiesis is vulnerable during RT. In hematopoietic Ythdf2 knockout mice, the mRNA degradation of both Wnt target genes and survival-associated genes under radiation stress is suppressed, and the regenerative ability of hematopoietic stem cells (HSCs) is therefore restrained. Our previous study has revealed that inhibiting the expression of FTO and ALKBH5 ameliorates radiation-induced hematopoietic injury (RIHI); therefore, suppression of m6A demethylase might improve recovery from radiation exposure. D. MicroRNA m6A modification regulates UV-induced skin photoaging. UVB exposure elicits a photoaging phenotype in skin fibroblasts and is accompanied by a decrease in total m6A level and METTL14 expression. After METTL14 overexpression, the downregulated m6A modification level of pri-miR-100, identified as the target of METTL14, is rescued, thus enhancing binding of DiGeorge syndrome critical region 8 (DGCR8) to this pri-miRNA and restoring miR-100-3p maturation. The resurgent miR-100-3p eventually decreases expression of its target gene, epidermal growth factor receptor feedback inhibitor 1 (ERRFI1). Therefore, UVB exposure triggers dermal photoaging by affecting the METTL14/m6A-miR-100-3p/ERRFI1 axis. Of note, how the m6A modification functions in other typical radiation effects, such as radiation-induced neurobehavioral injury (RINI, E), radiation-induced gastrointestinal injury (RIGI, F), and radiation-induced reproductive injury (RIRI, G), requires further study

Text mining of the figure suggests these Homo sapiens genes: YTHDF2, METTL3, FOXO1, ALKBH5, HMGB1, IGF2BP2, TEAD1, TIRAP, FTO, METTL14, ERRFI1
